8 reactions in ModelSEED biochemistry, ordered through shared intermediates.

1. rxn03885 | D-mannonate hydro-lyase | D-Mannonate => H2O + 2-keto-3-deoxygluconate | EC 4.2.1.8
2. rxn01123 | ATP:2-dehydro-3-deoxy-D-gluconate 6-phosphotransferase | ATP + 2-keto-3-deoxygluconate <=> ADP + H+ + 2-Keto-3-deoxy-6-phosphogluconate | EC 2.7.1.178, 2.7.1.45; dG'0 -3.6 +/- 1.5 kcal/mol (dGPredictor)
3. rxn03884 | 2-dehydro-3-deoxy-D-gluconate-6-phosphate D-glyceraldehyde-3-phosphate-lyase | 2-Keto-3-deoxy-6-phosphogluconate <=> Pyruvate + Glyceraldehyde3-phosphate | EC 4.1.2.-, 4.1.2.14; dG'0 3.9 +/- 0.1 kcal/mol (openTECR)
4. rxn19229 | beta-D-glucuronoside glucuronosohydrolase | H2O + Beta-D-Glucuronides <=> Alcohols + GLUCURONATE | EC 3.2.1.31
5. rxn19820 | D-glucuronate isomerase | GLUCURONATE <=> FRUCTURONATE | EC 5.3.1.12; dG'0 -0.5 +/- 0.1 kcal/mol (eQuilibrator)
6. rxn20178 | D-mannonate:NAD oxidoreductase | NAD + D-Mannonate <=> NADH + H+ + FRUCTURONATE | EC 1.1.1.57; dG'0 6.4 +/- 0.3 kcal/mol (eQuilibrator)
7. rxn47234 | unnamed reaction | Glucuronate <=> FRUCTURONATE | dG'0 1.4 +/- 0.4 kcal/mol (eQuilibrator)
8. rxn41462 | unnamed reaction | H2O + Beta-D-Glucuronides <=> Glucuronate + Alcohols | EC 3.2.1.31

The MetaCyc pathway above is superpathway of β-D-glucuronosides degradation.
Classes: D-Glucuronate Degradation; Sugar Acid Degradation; Sugar Derivative Degradation; Carboxylate Degradation; Secondary Metabolite Degradation; Degradation/Utilization/Assimilation
Contained in: superpathway of hexuronide and hexuronate degradation; superpathway of microbial D-galacturonate and D-glucuronate degradation
Contains: β-D-glucuronide and D-glucuronate degradation; D-fructuronate degradation